Candidate Homo sapiens genes, from OCR of the figure and alias matching: HGF, GRB2, GAB1, STAT3, KIF7, SMO, GLI1, GLI3, GLI2, SUFU, MTOR, HHIP, CCND1

Caption: The hepatocyte growth factor/c-Met axis activates the Hedgehog pathway through downstream signaling. The hepatocyte growth factor (HGF)/c-Met axis activates the Hedgehog pathway through its downstream signaling pathway. After binding to the c-Met receptor, hepatocyte growth factor activates the extracellular signal-regulated kinase 1/2 and protein kinase B signaling pathways, further promoting the activation of GLI transcription factors, and thereby initiating the transcription activity of the Hedgehog pathway. HGF: Hepatocyte growth factor; Hh: Hedgehog; SPH: Secreted protein, acidic and rich in cysteine; MEK: Mitogen-activated protein/extracellular signal-regulated kinase; ERK: Extracellular signal-regulated kinase; STAT3: Signal transducer and activator of transcription 3; SHC: Src homology 2 domain containing; GAB: Grb2-associated binder; PI3K: Phosphoinositide 3-kinase; KIF7: Kinesin family member 7; GLI: GLI family zinc finger transcription factor; PKA: Protein kinase A; GSK-3β: Glycogen synthase kinase 3 β; AKT: Protein kinase B; mTOR: Mammalian target of rapamycin; GLIA: Glioma-associated oncogene homolog; Bcl: B-cell lymphoma; CCND: Cyclin D
Paper: Advances in the diagnosis and treatment of MET-variant digestive tract tumors. Chen Zhang, et al. World J Gastrointest Oncol. 2024 Nov 15;16(11). PMC11551650, F4
Pathway figure: Hepatocyte growth factor/c-Met axis activates the Hedgehog pathway through downstream signaling
